Category: voltage gated sodium
Organism: Homo sapiens
Source: HGNC, functional category of intercellular communication
Parent category: ion channel

Members (13):
1. SCN10A, SCN11A, SCN1A, SCN1B, SCN2A, SCN2B, SCN3A, SCN3B, SCN4A, SCN4B, SCN5A, SCN8A, SCN9A